References for The Anaplasma P44 (A-P44) Porin Family (TC 1.B.49)
============================================================

Huang, H., X. Wang, T. Kikuchi, Y. Kumagai, and Y. Rikihisa. (2007). Porin activity of Anaplasma phagocytophilum outer membrane fraction and purified P44. J. Bacteriol. 2007 189: 1998-2006.
Sarkar, M., M.J. Troese, S.A. Kearns, T. Yang, D.V. Reneer, and J.A. Carlyon. (2008). Anaplasma phagocytophilum MSP2(P44)-18 predominates and is modified into multiple isoforms in human myeloid cells. Infect. Immun. 76: 2090-2098.